mbtps1 (ZFIN:ZDB-GENE-030131-4909)
Organism: Danio rerio
Type: Gene Ontology causal activity model

Annotated activities:
- mbtps1 has endopeptidase activity [PMID 14612568]
- mbtps1 acts causally upstream of or within lipid metabolic process [PMID 19127516]
- mbtps1 acts causally upstream of or within liver development [PMID 21538441]
- mbtps1 acts causally upstream of or within cartilage development [PMID 14612568]